ITGAV: pathway-derived functional interactions
Reactome functional interaction network. Organism: Homo sapiens.

ITGAV acts on [activation, same complex, shared input] BCAR1, RHOA.
ITGAV acts on [activation, same reaction] SYK.
ITGAV acts on [activation] AKT1, CDKN1B, CRK, IGF1, IGF1R, ILK, IRS1, MAP3K1, MAP3K14, MAPK1, MAPK3, PI4KA, PI4KB, PIK3C2A, PIK3CA, PIK3R1, VAV3.
ITGAV acts on [catalysis, same complex, shared input] FYN, HSP90AA1.
ITGAV acts on and is acted on by [activation, catalysis, same complex, shared input] PTK2, PTK2B, SRC.
ITGAV acts on and is acted on by [catalysis, same complex, shared input] KDR, VEGFA.
ITGAV acts on and is acted on by [catalysis] SHB.
ITGAV is acted on by [activation, same complex, same reaction, shared input] VTN.
ITGAV is acted on by [activation, same reaction] FGF2.
ITGAV is acted on by [activation] CSF1, LRP1.
ITGAV is acted on by [expression control] SP1, SP3.
ITGAV is functionally linked, without direction, to [same complex, same reaction, shared input] F11R, FN1.
ITGAV is functionally linked, without direction, to [same complex, same reaction] ITGB1.
ITGAV is functionally linked, without direction, to [same complex, shared input] ACTB, ACTBL2, ACTG1, ACTN1, ACTN2, ACTN4, ADGRA2, AGRN, ANGPTL3, CAV1, CBL, CCN1, CD47, COL10A1, COL11A1, COL11A2, COL12A1, COL13A1, COL14A1, COL15A1, COL16A1, COL17A1, COL18A1, COL1A1, COL1A2, COL20A1, COL27A1, COL2A1, COL3A1, COL4A1, COL4A2, COL4A3, COL4A4, COL4A5, COL4A6, COL5A1, COL5A2, COL5A3, COL6A1, COL6A2, COL6A3, COL8A1, COL8A2, COL9A1, COL9A2, COL9A3, COMP, CSF1R, DMP1, DSPP, EDIL3, FBN1, FGA, FGB, FGG, FLNA, FLNB, HMGB1, IBSP, L1CAM, LAMA1, LAMA2, LAMA3, LAMA4, LAMA5, LAMB1, LAMB2, LAMB3, LAMB4, LAMC1, LAMC2, LAMC3, LTBP1, MFGE8, NCL, NTN4, PDGFB, PDGFRA, PDGFRB, PECAM1, PLAU, PLAUR, PVR, ROCK1, SDC1, SDC4, SERPINE1, SPHK1, SPP1, TGFB1, TGFB3, TGFBI, TGFBR1, TGFBR2, THY1, TLN1, TNC, VCL, YES1.
ITGAV is functionally linked, without direction, to [same complex] ITGB2, ITGB3, ITGB4, ITGB5, ITGB6, ITGB7, ITGB8, ITGBL1.
ITGAV is functionally linked, without direction, to [same reaction] AFDN, ANXA2, ITGA5, NECTIN1, NECTIN3.
ITGAV is functionally linked, without direction, to [shared input] CASP8, LIMS1, PARVA, PARVB.